Reaction: L-phenylalanine (MNXM741664) [side 1] = L-phenylalanine (MNXM741664) [side 2]
Mass and charge balanced. Transport between compartments.

The same reaction in each source database:
- BiGG: L-Phenylalanine [model boundary] = L-Phenylalanine [extracellular]
- BiGG: L-Phenylalanine [cytosol] = L-Phenylalanine [extracellular]
- BiGG: L-Phenylalanine [periplasm] = L-Phenylalanine [extracellular]
- BiGG: L-Phenylalanine [chloroplast] = L-Phenylalanine [cytosol]
- BiGG: L-Phenylalanine [periplasm] = L-Phenylalanine [cytosol]
- BiGG: L-Phenylalanine [model boundary] = L-Phenylalanine [cytosol]
- MetaCyc: L-phenylalanine [outside] => L-phenylalanine [inside]
- Rhea: L-phenylalanine(in) = L-phenylalanine(out)
- SABIO-RK: L-Phenylalanine [inside] <=> L-Phenylalanine [outside]
- SABIO-RK: Phenylalanine [inside] <=> Phenylalanine [outside]
- ModelSEED: L-Phenylalanine [inside] = L-Phenylalanine [outside]
- ModelSEED: L-Phenylalanine [outside] = L-Phenylalanine [inside]
- VMH: L-phenylalanine [extracellular] => L-phenylalanine [periplasm]
- VMH: L-phenylalanine [extracellular] => L-phenylalanine [cytosol]
- VMH: L-phenylalanine [periplasm] => L-phenylalanine [cytosol]
- VMH: L-phenylalanine [lysosome] => L-phenylalanine [cytosol]

Names: L-Phenylalanine exchange; L-phenylalanine transport via diffusion (extracellular to cytosol); L-phenylalanine transport via diffusion (extracellular to periplasm); Phenylalanine transport, chloroplast; L-phenylalanine transport out (periplasm); Sink phe L; EX_phe_L_e; L-phenylalanine transport via diffusion; PHEtex; RXN66-445.ce; TR_met1039_c_m; TR_met1039_c_p; TR_met1039_c_r; TR_met1039_c_v; TR_met1039_c_x

Source identifiers: BiGG EX_phe__L_e, BiGG PHEtec, BiGG PHEtex, BiGG PHEth, BiGG PHEtipp, BiGG SK_phe__L_c, MetaCyc RXN66-445, Rhea 27950, SABIO-RK 13470, SABIO-RK 14018, ModelSEED rxn09118, ModelSEED rxn11018, ModelSEED rxn32859, ModelSEED rxn32861, ModelSEED rxn32863, ModelSEED rxn32865, ModelSEED rxn32868, VMH PHE_Ltex, VMH PHEtec, VMH PHEtecpp, VMH r1074
MetaNetX MNXR102637
